Organism: Homo sapiens
Source: DisGeNet, disease

Members (2):
GDAP1, JPH1

Category: CHARCOT-MARIE-TOOTH DISEASE, AXONAL, TYPE 2K